sez6l2 (ZFIN:ZDB-GENE-091204-189)
GO-CAM causal activity model. Organism: Danio rerio.

Annotated activities:
- sez6l2 acts causally upstream of or within brain development [mutant phenotype: PMID 22566537]